acetolactate synthase (biosynthetic) (EC 2.2.1.6): catalytic mechanism

Acetolactate synthase is a thiamin pyrophosphate-dependent enzyme that combines two molecules of pyruvate in a stereospecific condensation to yield 2-acetolactate with the release of carbon dioxide. Only the S enantiomer of 2-acetolactate is formed, which is then relayed into the biosynthesis of valine and leucine. Previously it was though that this protein also requires FAD for the protein to fold correctly, although the FAD is not involved in the reaction itself however recent studies (Lonhienne T et al.) have shown that it is involved in reaction by producing the radical that initiates this reaction. It exists in two distinct forms (biosynthetic and catabolic). This entry represents the biosynthetic form that is found in plants, fungi and bacteria.
Reference protein: Acetolactate synthase catalytic subunit, mitochondrial, ILV2 (P07342) of Saccharomyces cerevisiae (strain ATCC 204508 / S288c) (Baker's yeast)
Reaction: 2 pyruvate (CHEBI:15361) + hydron (CHEBI:15378) => carbon dioxide (CHEBI:16526) + (2S)-2-hydroxy-2-methyl-3-oxobutanoate (CHEBI:58476)

Catalytic residues:
- Phe201 (Phe201 in PDB 1n0h chain A, CATH 3.40.50.970): single electron acceptor, single electron donor, single electron relay
- Gln202 (Gln202 in PDB 1n0h chain A, CATH 3.40.50.970): electrostatic stabiliser, hydrogen bond donor
- Lys251 (Lys251 in PDB 1n0h chain A, CATH 3.40.50.970): steric locator
- Glu139 (Glu139 in PDB 1n0h chain A, CATH 3.40.50.970): hydrogen bond acceptor, hydrogen bond donor, proton acceptor, proton donor
- Met582 (Met582 in PDB 1n0h chain B, CATH 3.40.50.970): polar interaction, steric role

Mechanism proposal 1 (rating 3 of 3): In this mechanism it is proposed that FAD and O2 are involved in an indirect one electron redox cycle. Studies have shown that the spatial configurations of O2 and FAD in the active site can allow electrons to be exchanged with the substrates and catalytic intermediates and also in the same paper, electron paramagnetic resonance evidence that a radical is produced during AHAS catalysis showing that the ligation of 2 pyruvates occurs via a radical mechanism (Lonhienne T et al.). The mechanism starts with FAD in the reduced form and ThDP is in its ylide form and concomitantly an electron is transferred from FAD to the donor pyruvate; and ThDP-ylide nucleophilically attacks the keto carbon; and also an electron is transferred from the carboxylic group of pyruvate to the cofactor oxygen. These transfers of electrons initiate the decarboxylation of pyruvate. The second "acceptor" pyruvate enters the active site and accepts an electron from the superoxide which initiates the carboligation of pyruvate to HE-ThDP and as result there is a series of electron transfers which result in the cleavage of ThDP from the now formed acetolactate. Also an electron is transferred back to FADH so that it can be regnerated.
Step 1. An electron is transferred from FAD to the keto group of pyruvate and a second electron is transferred from the carboxylic group of pyruvate to oxygen. Also ThDP-ylide nucleophilically attack the electrophilic carbon atom of the keto group of pyruvate. These simultaneous reactions trigger the decarboxylation of pyruvate and the covalent binding of the aldehyde moiety of pyruvate to ThDP, forming HE-ThDP and CO2.The transfer of an electron from FAD to pyruvate can occur via Phe 201 which will act as an electron relay.
Step 2. A second pyruvate enters the active site and accepts an electron from the radical oxygen cofactor. This initiates pyruvate to colligate to HE-ThDP which results in a series of electron transfers that result in the cleavage of the final product from ThDP and the transfer of an electron back to FADH(radical). Phe201 is though to act as an electron relay and transfer the single electron back from the substrate to FAD.
Step 3. FADH is regenerated by a series of electron transfers.
Chemical components: bimolecular nucleophilic addition, colligation, intermediate terminated, native state of cofactor regenerated, inferred reaction step, overall product formed, radical propagation, electron transfer, intermediate collapse, radical formation, homolysis, cofactor used, electron relay, overall reactant used, bimolecular homolytic elimination, intermediate formation, radical termination
References: Acetohydroxyacid synthases: evolution, structure, and function. (PMID:27576495); doi:10.1002/slct.201702128

Mechanism proposal 2 (rating 2 of 3): Glu139 residue deprotonates the thiamine diphosphate cofactor at the N1 position. This initiates double bond rearrangement which results in the deprotonation of the N=CH-S group. This activates the cofactor towards electrophilic attack. The carbanion of thiamine diphosphate initiates a nucleophilic attack on the carbonyl carbon of pyruvate in an addition reaction. The conjugated double bond system of the cofactor undergoes rearrangement which results in the deprotonation of the glutamate residue. The covalently bound pyruvate undergoes decarboxylation. A second pyruvate molecule approaches the cofactor intermediate in a Si orientation and undergoes electrophilic addition at the carbonanion to give the S enantiomeric acetolacty l-ThDP. The acetolacty l-ThDP intermediate undergoes an intramolecular proton transfer with concurrent elimination of S-acetolactate. The TPP cofactor is regenerated by reprotonation of the C2 position.
Step 1. A glutamate residue deprotonates the thiamine diphosphate cofactor at the N1 position. This initiates double bond rearrangement which results in the deprotonation of the N=CH-S group. This activates the cofactor towards electrophilic attack. Hydrogen bonding of the carboxylate group from an unspecified residue to the N1' of the aminopyrimidine ring increases the basic nature of the 4' position by stabilising the 4'-imino tautomeric form, allowing the group to deprotonate the C1 position of the thiamine ring [PMID:8974393]. Electron density in the crystal structure suggests that once the cofactor is deprotonated, a third, bridging ring, existing between the C2 and N4' positions contributes towards the possible resonance structures [PMID:14557277, PMID:8974393].
Step 2. The carbanion of thiamine diphosphate initiates a nucleophilic attack on the carbonyl carbon of pyruvate in an addition reaction. The conjugated double bond system of the cofactor undergoes rearrangement which results in the deprotonation of the glutamate residue.
Step 3. The covalently bound pyruvate undergoes decarboxylation.
Step 4. A second pyruvate molecule approaches the cofactor intermediate in a Si orientation and undergoes electrophilic addition at the carbonanion to give the S enantiomeric acetolacty l-ThDP.
Step 5. The acetolacty l-ThDP intermediate undergoes an intramolecular proton transfer with concurrent elimination of S-acetolactate.
Step 6. The TPP cofactor is regenerated by reprotonation of the C2 position.
Chemical components: bimolecular nucleophilic addition, elimination (not covered by the Ingold mechanisms), native state of cofactor regenerated, intermediate terminated, inferred reaction step, overall product formed, native state of enzyme regenerated, proton relay, unimolecular elimination by the conjugate base, intermediate collapse, cofactor used, decarboxylation, overall reactant used, intermediate formation, proton transfer
References: How Thiamin Diphosphate Is Activated in Enzymes (PMID:8974393); Molecular Basis of Sulfonylurea Herbicide Inhibition of Acetohydroxyacid Synthase (PMID:12496246); The Crystal Structures of Klebsiella pneumoniae Acetolactate Synthase with Enzyme-bound Cofactor and with an Unusual Intermediate (PMID:14557277)
